MNXR207177: reaction in the MetaNetX namespace

Reaction: alpha-D-galactose (MNXM1364486) + Ganglioside GM2 (d18:1/12:0) (MNXM1371871) = GM1-pool (MNXM1563693) + H2O (WATER)
Not balanced or not checked.
Compounds:
- alpha-D-galactose (MNXM1364486; chebi:28061), C6H12O6, charge 0, SMILES OC[C@H]1O[C@H](O)[C@H](O)[C@@H](O)[C@H]1O
- Ganglioside GM2 (d18:1/12:0) (MNXM1371871; chebi:177482), C61H109N3O26, charge 0, SMILES CCCCCCCCCCCCC/C=C/[C@@H](O)[C@H](CO[C@@H]1O[C@H](CO)[C@@H](O[C@@H]2O[C@H](CO)[C@H](O[C@@H]3O[C@H](CO)[C@H](O)[C@H](O)[C@H]3NC(C)=O)[C@H](O[C@]3(C(=O)O)C[C@H](O)[C@@H](NC(C)=O)C([C@H](O)[C@H](O)CO)O3)[C@H]2O)[C@H](O)[C@H]1O)NC(=O)CCCCCCCCCCC
- GM1-pool (MNXM1563693; vmhM:HC02161), C56H96N3O31*, charge 0, SMILES [*]C(=O)N[C@@H](CO[C@@H]1O[C@H](CO)[C@@H](O[C@@H]2O[C@H](CO)[C@H](O[C@@H]3O[C@H](CO)[C@H](O)[C@H](O[C@@H]4O[C@H](CO)[C@H](O)[C@H](O)[C@H]4O)[C@H]3NC(C)=O)[C@H](O[C@]3(C(=O)O)C[C@H](O)[C@@H](NC(C)=O)[C@H]([C@H](O)[C@H](O)CO)O3)[C@H]2O)[C@H](O)[C@H]1O)[C@H](O)/C=C/CCCCCCCCCCCCC
- H2O (WATER; mnx:WATER), H2O, charge 0, SMILES [H]O[H]

The same reaction in each source database:
- VMH r1411: Water + GM1-pool => D-Galactose + GM2-pool
